Class: protein

Ligands:
A1120 (inhibitor, inhibition; pIC50 7.8; human; PMID 24835984)
tinlarebant (inhibitor, inhibition; pIC50 8.4; human)

Target: retinol binding protein 4
Family: Fatty acid-binding proteins
Genes: human RBP4; mouse Rbp4; rat Rbp4